Target: PLXNA4
Organism: Homo sapiens
Identifier: Q9HCM2
Protein name: Plexin-A4

Regulation collected from pathway and interaction resources:
SEMA3A (Semaphorin-3A) activates PLXNA4 [CellTalkDB, EMBRACE, Fantom5, HPMR, Ramilowski2015, SIGNOR, STRING, Wang, connectomeDB2020, iTALK; PMID 15721238, 15814794, 25335892]
SEMA6A (Semaphorin-6A) acts on PLXNA4 [CellChatDB, CellTalkDB, Cellinker, EMBRACE, Fantom5, ICELLNET, Ramilowski2015, STRING, connectomeDB2020, iTALK; PMID 27533782, 20606624, 26633812]
SEMA6B (Semaphorin-6B) acts on PLXNA4 [CellChatDB, Cellinker, ICELLNET; PMID 27533782, 26633812, 21832283]
APLP2 (Amyloid beta precursor like protein 2) acts on PLXNA4 [CellPhoneDB, ICELLNET; PMID 35922511]
APP (Amyloid-beta precursor protein) acts on PLXNA4 [CellPhoneDB, ICELLNET; PMID 35922511]
FARP2 (FERM, ARHGEF and pleckstrin domain-containing protein 2) acts on PLXNA4 [CellTalkDB, EMBRACE, Fantom5, STRING, iTALK; PMID 32196115]
SEMA3B (Semaphorin-3B) activates PLXNA4 [SIGNOR; PMID 25335892]
SEMA6D (Semaphorin-6D) acts on PLXNA4 [Cellinker; PMID 26633812]
FOXP3 (Forkhead box protein P3) regulates transcription of PLXNA4 [HTRIdb; PMID 20554955]

Intercellular roles and location: adhesion, cell adhesion, cell surface, cell surface ligand, extracellular, intracellular, plasma membrane, plasma membrane transmembrane, receptor, transmembrane, transmembrane predicted